Caption: A schematic model of a ROS‐mediated TG2‐dependent signaling pathway underlying the AA‐induced growth suppression of hepatic cells.
Paper: Arachidonic acid suppresses hepatic cell growth through ROS‐mediated activation of transglutaminase. Xian‐Yang Qin, et al. FEBS Open Bio. 2018 Oct;8(10):1703-1710. PMC6168684, F4
Pathway figure: A schematic model of a ROS‐mediated TG2‐dependent signaling pathway underlying the AA‐induced growth suppression of hepatic cells
